Gluconeogenesis in Chlamydia abortus (strain DSM 27085 / S26/3) (Chlamydophila abortus)

Class: Carbohydrate biosynthesis

Member: Phosphoenolpyruvate carboxykinase [GTP], gene pckG (CAB884), UniProt Q5L4X1, EC 4.1.1.32
  oxaloacetate + GTP = phosphoenolpyruvate + GDP + CO2 [RHEA:10388]
  Cofactors: Mn(2+)
  Location: Cytoplasm
  Evidence for the pathway: by sequence model
Member: Glucose-6-phosphate isomerase, gene pgi (CAB703), UniProt Q5L5E1, EC 5.3.1.9
  alpha-D-glucose 6-phosphate = beta-D-fructose 6-phosphate [RHEA:11816]
  Location: Cytoplasm
  Evidence for the pathway: by sequence model
Member: Triosephosphate isomerase, gene tpiA (CAB305), UniProt Q5L6H0, EC 5.3.1.1
  D-glyceraldehyde 3-phosphate = dihydroxyacetone phosphate [RHEA:18585]
  Location: Cytoplasm
  Function: Involved in the gluconeogenesis. Catalyzes stereospecifically the conversion of dihydroxyacetone phosphate (DHAP) to D-glyceraldehyde-3-phosphate (G3P).
  Evidence for the pathway: by sequence model
